Reaction: 2-Oxoglutarate + N6-Acetyl-L-lysine <-> L-Glutamate + 6-Acetamido-2-oxohexanoate (SABIO-RK)